Automatic matches of the figure's words to Homo sapiens gene names (unchecked): BCL2, BAX, NFKB1, CCL2, MMP9, IK, DYRK3

Caption: Renin-angiotensin system (RAS) dysregulation is involved in acute aortic dissection (AAD)-induced acute lung injury (ALI). Increased angiotensin II (Ang II) in AAD patients leads to the excessive expression of monocyte chemoattractant protein-1 (MCP-1) in pulmonary microvascular endothelial cells (PMVECs); through nuclear factor-kappa B (NF-κB) pathway, inducing the recruitment of macrophages into the lungs. Increased. Macrophages in the lungs have high matrix metalloproteinase 9 (MMP-9) expression, which increases the pulmonary capillary permeability, and aggravates neutrophil infiltration. Ang II induces apoptosis of PMVECs by the down-regulation of the B-cell lymphoma 2 (Bcl-2) protein and the up-regulation of the BCL-associated X (Bax) protein, further activating caspase-3. Ang II induces the apoptosis and cytoskeletal rearrangement of PMVECs by dephosphorylation of Y685-vascular endothelial cadherin (Y685-VE-cadherin). These mechanisms result in ALI by disrupting the pulmonary vascular endothelial barrier and amplifying pulmonary inflammation
Paper: Acute aortic dissection-induced acute respiratory distress syndrome: pathogenesis and clinical implications. Wen-jun Zhou, et al. Front Cardiovasc Med. 2025 Nov 21;12(NA). PMC12679279, F1
Pathway figure: Renin-angiotensin system (RAS) dysregulation is involved in acute aortic dissection (AAD)-induced acute lung injury (ALI)
